L-arginine biosynthesis in Thermus thermophilus (strain ATCC BAA-163 / DSM 7039 / HB27)

Class: Amino-acid biosynthesis

Regulator: Arginine repressor, gene argR (TT_C1194), UniProt Q72ID8
  Location: Cytoplasm
  Function: Regulates arginine biosynthesis genes.

Sub-pathway: L-ornithine and N-acetyl-L-glutamate from L-glutamate and N(2)-acetyl-L-ornithine (cyclic)
Step 1 of 1: Arginine biosynthesis bifunctional protein ArgJ, gene argJ (TT_C0835), UniProt P96137, EC 2.3.1.35, 2.3.1.1
  N(2)-acetyl-L-ornithine + L-glutamate = N-acetyl-L-glutamate + L-ornithine [RHEA:15349]
  L-glutamate + acetyl-CoA = N-acetyl-L-glutamate + CoA + H(+) [RHEA:24292]
  Location: Cytoplasm
  Evidence for the pathway: by sequence model

Sub-pathway: N(2)-acetyl-L-ornithine from L-glutamate
Step 1 of 4: Arginine biosynthesis bifunctional protein ArgJ, gene argJ (TT_C0835), UniProt P96137, EC 2.3.1.35, 2.3.1.1
  N(2)-acetyl-L-ornithine + L-glutamate = N-acetyl-L-glutamate + L-ornithine [RHEA:15349]
  L-glutamate + acetyl-CoA = N-acetyl-L-glutamate + CoA + H(+) [RHEA:24292]
  Location: Cytoplasm
  Evidence for the pathway: by sequence model
Step 2 of 4: Acetylglutamate kinase, gene argB (TT_C1586), UniProt Q72HA9, EC 2.7.2.8
  N-acetyl-L-glutamate + ATP = N-acetyl-L-glutamyl 5-phosphate + ADP [RHEA:14629] PMID:25392000
  Location: Cytoplasm
  Evidence for the pathway: by sequence model
Step 3 of 4: N-acetyl-gamma-glutamyl-phosphate reductase, gene argC (TT_C0836), UniProt P96136, EC 1.2.1.38
  N-acetyl-L-glutamate 5-semialdehyde + phosphate + NADP(+) = N-acetyl-L-glutamyl 5-phosphate + NADPH + H(+) [RHEA:21588]
  Location: Cytoplasm
  Evidence for the pathway: curator inference (PMID:9493385)

Sub-pathway: carbamoyl phosphate from bicarbonate
Step 1 of 1: Carbamoyl phosphate synthase small chain, gene carA (TT_C1706), UniProt Q72GZ0, EC 6.3.5.5
  hydrogencarbonate + L-glutamine + 2 ATP + H2O = carbamoyl phosphate + L-glutamate + 2 ADP + phosphate + 2 H(+) [RHEA:18633]
  L-glutamine + H2O = L-glutamate + NH4(+) [RHEA:15889]
  Evidence for the pathway: by sequence model
Step 1 of 1: Carbamoyl phosphate synthase large chain, gene carB (TT_C0247), UniProt P96495, EC 6.3.4.16, 6.3.5.5
  hydrogencarbonate + L-glutamine + 2 ATP + H2O = carbamoyl phosphate + L-glutamate + 2 ADP + phosphate + 2 H(+) [RHEA:18633]
  hydrogencarbonate + NH4(+) + 2 ATP = carbamoyl phosphate + 2 ADP + phosphate + 2 H(+) [RHEA:18029]
  Cofactors: Mg(2+), Mn(2+)
  Evidence for the pathway: by sequence model

Sub-pathway: L-arginine from L-ornithine and carbamoyl phosphate
Step 1 of 3: Ornithine carbamoyltransferase, gene argF (TT_C0838), UniProt P96134, EC 2.1.3.3
  carbamoyl phosphate + L-ornithine = L-citrulline + phosphate + H(+) [RHEA:19513] PMID:9346304
  Regulation: Inhibited by delta-N-phosphonoacetyl-L-ornithine.
  Location: Cytoplasm
  Function: Reversibly catalyzes the transfer of the carbamoyl group from carbamoyl phosphate (CP) to the N(epsilon) atom of ornithine (ORN) to produce L-citrulline, which is a substrate for argininosuccinate synthetase, the enzyme involved in the final step in arginine biosynthesis.
Step 2 of 3: Argininosuccinate synthase, gene argG (TT_C1701), UniProt P61526, EC 6.3.4.5
  L-citrulline + L-aspartate + ATP = 2-(N(omega)-L-arginino)succinate + AMP + diphosphate + H(+) [RHEA:10932]
  Location: Cytoplasm
  Evidence for the pathway: by sequence model
Step 3 of 3: Argininosuccinate lyase, gene argH (TT_C1702), UniProt Q72GZ4, EC 4.3.2.1
  2-(N(omega)-L-arginino)succinate = fumarate + L-arginine [RHEA:24020]
  Location: Cytoplasm
  Evidence for the pathway: by sequence model
